A KEGG ortholog group

Diseases
* Spermatogenic failure (H01282)

Functional classification
* KEGG Orthology (KO) > Brite Hierarchies > Protein families: signaling and cellular processes > Cilium and associated proteins
* Cilium and associated proteins > Motile cilia and associated proteins > Sperm associated proteins

The ortholog described above: dynein heavy chain domain-containing protein 1
KEGG ortholog K26555
Symbol: DNHD1

Genes in model organisms
* Homo sapiens (human): DNHD1
* Mus musculus (house mouse): Dnhd1
* Rattus norvegicus (rat): Dnhd1
* Danio rerio (zebrafish): dnhd1

Cross-references
* GO: 0051959

References
* Tan C et al. Bi-allelic variants in DNHD1 cause flagellar axoneme defects and asthenoteratozoospermia in humans and mice. Am J Hum Genet 109:157-171 (2022) PMID:34932939
